Curated chemical-gene interactions, Comparative Toxicogenomics Database
Organism: organism not stated

Interactions in context:
- CYP1A2 protein results in increased chemical synthesis of the compound (PMID 19146867)
- CYP2E1 protein results in increased chemical synthesis of the compound (PMID 25154877)
- [CYP2E1 protein results in increased oxidation of Aflatoxin B1] which results in increased chemical synthesis of the compound (PMID 25154877)
- CYP3A4 protein results in increased chemical synthesis of the compound analog (PMID 19146867)

Compound: aflatoxin B1-2,3-oxide (MeSH C006426)
